Ethionine
Mus musculus, Comparative Toxicogenomics Database, MeSH D005001

Ethionine results in decreased expression of protein:
- Ephx2 (PMID 3621371)

Interactions in context:
- 2-acetoxy-5-(2-4-(trifluoromethyl)phenethylamino)benzoic acid inhibits the reaction [[Choline deficiency co-treated with Ethionine] results in increased expression of IL1B protein] (PMID 22575522)
- [Choline deficiency co-treated with Ethionine] results in increased expression of IL1B protein (PMID 22575522)
- 2-acetoxy-5-(2-4-(trifluoromethyl)phenethylamino)benzoic acid inhibits the reaction [[Choline deficiency co-treated with Ethionine] results in increased expression of TNF protein] (PMID 22575522)
- [Choline deficiency co-treated with Ethionine] results in increased expression of TNF protein (PMID 22575522)

Effects on cell and tissue processes:
- 2-acetoxy-5-(2-4-(trifluoromethyl)phenethylamino)benzoic acid inhibits the reaction [[Choline deficiency co-treated with Ethionine] results in increased lipid oxidation], in Pancreas (PMID 22575522)
- 2-acetoxy-5-(2-4-(trifluoromethyl)phenethylamino)benzoic acid inhibits the reaction [[Choline deficiency co-treated with Ethionine] results in increased lipid oxidation], in Plasma (PMID 22575522)
- 2-acetoxy-5-(2-4-(trifluoromethyl)phenethylamino)benzoic acid inhibits the reaction [[[Choline deficiency co-treated with Ethionine] results in increased lipid oxidation] which results in increased abundance of Malondialdehyde], in Pancreas (PMID 22575522)
- 2-acetoxy-5-(2-4-(trifluoromethyl)phenethylamino)benzoic acid inhibits the reaction [[[Choline deficiency co-treated with Ethionine] results in increased lipid oxidation] which results in increased abundance of Malondialdehyde], in Plasma (PMID 22575522)
- [Choline deficiency co-treated with Ethionine] results in increased lipid oxidation, in Pancreas (PMID 22575522)
- [Choline deficiency co-treated with Ethionine] results in increased lipid oxidation, in Plasma (PMID 22575522)
- [[Choline deficiency co-treated with Ethionine] results in increased lipid oxidation] which results in increased abundance of Malondialdehyde, in Pancreas (PMID 22575522)
- [[Choline deficiency co-treated with Ethionine] results in increased lipid oxidation] which results in increased abundance of Malondialdehyde, in Plasma (PMID 22575522)
- 2-acetoxy-5-(2-4-(trifluoromethyl)phenethylamino)benzoic acid inhibits the reaction [[Choline deficiency co-treated with Ethionine] results in increased positive regulation of cellular extravasation], in Pancreas (PMID 22575522)
- 2-acetoxy-5-(2-4-(trifluoromethyl)phenethylamino)benzoic acid inhibits the reaction [[Choline deficiency co-treated with Ethionine] results in increased positive regulation of cellular extravasation], in Lung (PMID 22575522)
- [Choline deficiency co-treated with Ethionine] results in increased positive regulation of cellular extravasation, in Pancreas (PMID 22575522)
- [Choline deficiency co-treated with Ethionine] results in increased positive regulation of cellular extravasation, in Lung (PMID 22575522)
- 2-acetoxy-5-(2-4-(trifluoromethyl)phenethylamino)benzoic acid inhibits the reaction [[Choline deficiency co-treated with Ethionine] results in increased positive regulation of necrotic cell death], in Pancreas (PMID 22575522)
- 2-acetoxy-5-(2-4-(trifluoromethyl)phenethylamino)benzoic acid inhibits the reaction [[Choline deficiency co-treated with Ethionine] results in increased positive regulation of necrotic cell death], in Liver (PMID 22575522)
- [Choline deficiency co-treated with Ethionine] results in increased positive regulation of necrotic cell death, in Pancreas (PMID 22575522)
- [Choline deficiency co-treated with Ethionine] results in increased positive regulation of necrotic cell death, in Liver (PMID 22575522)
- [Choline deficiency co-treated with Ethionine] results in increased regulation of organ growth, in Pancreas (PMID 1713672)
- ebselen inhibits the reaction [[Choline deficiency co-treated with Ethionine] results in increased regulation of organ growth], in Pancreas (PMID 1713672)
